Left side:
- D-ribulose 5-phosphate [D-ribulose 5-phosphate(2−)]: CHEBI:58121; formula C5H9O8P, charge -2; SMILES O=C(CO)[C@H](O)[C@H](O)COP(=O)([O-])[O-]
- AH2 [hydrogen donor]: CHEBI:17499; formula H2R, charge 0; SMILES [H]*[H]
Right side:
- 1-deoxy-D-xylulose 5-phosphate [1-deoxy-D-xylulose 5-phosphate(2−)]: CHEBI:57792; formula C5H9O7P, charge -2; SMILES CC(=O)[C@@H](O)[C@H](O)COP(=O)([O-])[O-]
- A [hydrogen acceptor]: CHEBI:13193; formula R, charge 0; SMILES *
- H2O [water]: CHEBI:15377; formula H2O, charge 0; SMILES O
Reaction SMILES (left to right): O=C(CO)[C@H](O)[C@H](O)COP(=O)([O-])[O-].[H]*[H]>>CC(=O)[C@@H](O)[C@H](O)COP(=O)([O-])[O-].*.[H]O[H]
Status: approved, chemically balanced.

Enzymes curated in Swiss-Prot (1 proteins, 1 organisms):
- Escherichia coli (strain K12): yajO, 1-deoxyxylulose-5-phosphate synthase YajO (P77735; experimental; PMID:25326299)

Literature: PMID:25326299

These participants make up RHEA:56944: D-ribulose 5-phosphate + AH2 = 1-deoxy-D-xylulose 5-phosphate + A + H2O
